Pathway figure: Regulation of the BMP signaling pathway
Paper: Targeting heterotopic ossification by inhibiting activin receptor-like kinase 2 function. Fuli Shi, et al. Mol Med Rep. 2019 Oct;20(4):2979-2989. PMC6755183, F2

Caption: Regulation of the BMP signaling pathway. When BMPs bind to type I (ALK1/ALK2/ALK3/ALK6) and type II (BMP receptors II/Act-II/and Act-IIB) receptors, type II BMP receptors phosphorylate and activate type I receptors through the GS domain, which in turn activates BMP/Smad and BMP/MAPK cascade reactions. The BMP/Smad-mediated phosphorylation of type I receptors leads to the phosphorylation of Smad1/5/8, which binds to Smad4. This complex is transported into the nucleus where it binds to target genes and upregulates the expression of bone related transcription factors, promoting bone formation. The BMP/MAPK-mediated phosphorylation of type I receptors activates MAPK pathways, such as Erk, JNK and P38, thereby regulating transcription factors. Activation of both pathways promotes bone formation. BMP, bone morphogenetic proteins; ALK, activin receptor-like kinase; Act-II, activin type II receptor; GS, glycine/serine; MAPK, mitogen-activated protein kinase; I-Smad, inhibitor Smad; ALP, alkaline phosphatase; OCN, osteocalcin.
